Pathway figure: Reactive oxygen species (ROS) in the progression from prostatitis to prostate cancer encompasses several critical mechanisms
Paper: The role of reactive oxygen species in the transformation from prostatitis to prostate cancer: a review. Kaihua Tang, et al. Front Immunol. 2025;16(NA). PMC12411179, F2
Possible Homo sapiens genes, matched automatically to the figure's text: NES, TAM, CGAS, IL4, TNF

Caption: The role of reactive oxygen species (ROS) in the progression from prostatitis to prostate cancer encompasses several critical mechanisms. ROS interact with polyunsaturated fatty acids (PUFAs) to generate toxic aldehydes, such as malondialdehyde (MDA) and 4-hydroxynonenal (4-HNE), resulting in cell membrane disruption. ROS target cardiolipin in the inner mitochondrial membrane, which exacerbates ROS production and impairs ATP synthesis. ROS dysregulate immune cells by promoting M1 macrophage polarization, thereby increasing pro-inflammatory mediators, and also drive M2 macrophage activation, leading to the generation of tumor-promoting cytokines. ROS suppress T cell and natural killer (NK) cell functions by downregulating activation receptors, including NKp46 and NKG2D. In terms of oncogenic signaling pathways, ROS activate PI3K-AKT, NF-κB, HIF, and other pathways, promoting prostate cancer cell proliferation, survival, and malignant transformation. ROS induce genetic damage through guanine oxidation, as indicated by the presence of 8-OHdG, and enhance the Warburg effect, which provides energy for tumor cell proliferation. ROS activate the cGAS-STING pathway, triggering IKK activation and subsequent NF-κB release. OH, hydroxyl radical; PUFA, polyunsaturated fatty acid; MDA, malondialdehyde; 4-HNE, 4-hydroxynonenal; 8-OhdG, 8-hydroxydeoxyguanosine; NF-κB, nuclear factor κB; TAM, tumor-associated macrophage; Treg, regulatory T cell; NKp46, natural killer cell activation receptor protein 46; NKG2D, natural killer group 2 member D; IFN-γ, interferon-γ; JNK, c-Jun N-terminal kinase; HIF, hypoxia-inducible factor; PI3K, phosphatidylinositol 3-kinase; AKt, protein kinase B; mTOR, mammalian target of rapamycin. Image was created with BioRender.com
